Data on one enzyme class from the literature (BRENDA) (part 6 of 17)
Reaction: 2 glutathione +

Inhibitors (-):
- IC50 for quinoline-5,8-dione is above 0.13 mM; Plasmodium falciparum [Morin 2008]
- IC50 for quinoline-5,8-dione is above 0.15 mM; Homo sapiens [Morin 2008]
- K+ and Mg2+ are not inhibitory up to 10 mM; Lithobates sylvaticus [Dawson 2017]
- NADP+ does not inhibit turtle GR activity; Trachemys scripta [Willmore 2007]
- acetaldehyde has no inhibitory effect; Mus musculus [Pivetta 2006]
- bis-nitro-enzyme form is impaired in peptide substrate binding with a 20fold increased Km for glutathione disulfide, overview; Homo sapiens [Savvides 2002]
- cytotoxic effect of selenite on drug-sensitive and drug-resistant cancer cell lines, overview; Homo sapiens [Bjoerkhem-Bergman 2002]
- ethyl [5-(3-chlorophenyl)-1,3-dioxo-3,5,5a,9a-tetrahydropyrido[3,4-b]quinoxalin-2(1H)-yl]acetate and 1-methyl-4-(2-methyl-1,3-dioxo-2,3,5a,9a-tetrahydropyrido[3,4-b]quinoxalin-5(1H)-yl)pyridinium are no inhibitors for the parasite enzyme, numerous noncompetitive inhibitors bind to the large helices-containing cavity at the dimer interface which therefore is a target for selective drugs; Plasmodium falciparum [Sarma 2003]
- glutathione reductase activity is not inhibited by up to 1 mM sodium arsenate; Pteris ensiformis, Pteris vittata [Kertulis-Tartar 2009]
- glutathione reductase is not influenced by Al3+, Ba2+, Mn2+, and Li+ at 0.01-0.1 mM, and by Ca2+ and Mo6+ at 0.005-0.125 mM; Bos taurus [Tandogan 2010b]
- no inhibition by 1,2-bis[methylsulfonyl]-1-[2-[chloroethyl]-2 ](methylamino)carbonyl hydrazine; Homo sapiens [Rice 2005]
- no inhibition by chlorambucil, melphalan, busulfan and carboplatin; Saccharomyces cerevisiae [Witte 2005]
- not inhibited by Ca2+, addition of imidazole up to 0.8 M has no significant effect on the activity; Ipomoea batatas [Chen 2009]
- regulation by inactivation in vivo, e.g. by disulfide bridging; Homo sapiens, Mus musculus, Saccharomyces cerevisiae [Schirmer 1989]
- up to 2 mM, illudin S does not inhibit glutathione reductase activity; Saccharomyces cerevisiae [Liu 2009]
- vitamin E restores the inhibition of glutathione reductase due to nicotine administration in liver, lung, heart, stomach and kidney tissue, but not in testicle tissue; Rattus norvegicus [Erat 2007]
- (1R(S),2R(S),3S(R),4S(R))-2,3-dihydroxycyclo-hexane-1,4-diyl dinitrate (non-competitive inhibition); Homo sapiens [Sentuerk 2009]
- (1R(S),2R(S),4R(S),5R(S))-2,5-dihydroxycyclo-hexane-1,4-diyl dinitrate (non-competitive inhibition); Homo sapiens [Sentuerk 2009]
- (1S(R),2S(R),5R(S),6R(S))-5-bromo-9-oxabicyclo[4.2.1] nonan-2-yl nitrate (non-competitive inhibition); Homo sapiens [Sentuerk 2009]
- (1S(R),3S(R),4S(R),6S(R))-4,6-dihydroxycyclo-hexane-1,3-diyl dinitrate (non-competitive inhibition); Homo sapiens [Sentuerk 2009]
- (2R(S),7R(S))-7-hydroxybicyclo[2.2.1]heptan-2-yl nitrate (non-competitive inhibition); Homo sapiens [Sentuerk 2009]
- (2S(R),7R(S))-7-hydroxybicyclo[2.2.1] heptan-2-yl nitrate (non-competitive inhibition); Homo sapiens [Sentuerk 2009]
- (9R(S))-hydroxy-1,2,3,4-tetrahydro-1,4-methano-naphthalen-2R(S)-yl nitrate (non-competitive inhibition); Homo sapiens [Sentuerk 2009]
- 1,2-bis[methylsulfonyl]-1-[2-[chloroethyl]-2-(methylamino)carbonyl]hydrazine (0.05 mM, 28% inhibition); Mus musculus [Rice 2005]
- 1,2-Cyclohexanedione; Homo sapiens [Schirmer 1989]
- 1,3-Bis(2-chloroethyl)-1-nitrosourea (significant inhibition of recombinant isoform GR1 is observed at high concentrations of 1 mM and above); Arabidopsis thaliana [Marty 2009]
- 1,3-bis-(2-chloroethyl) 1-nitrosourea (irreversible inhibition); Rattus norvegicus [Nagaoka 2004]
- 1,3-bis-(2-chloroethyl) 1-nitrosourea (physiological effects of enzyme inhibition in spermatozoa are increase of lipid peroxidation and impairment of sperm motility); Homo sapiens [Williams 2004]
- 1,3-Bis-(2-chloroethyl)-1-nitrosourea; Homo sapiens, Rattus norvegicus, Saccharomyces cerevisiae, Moniezia expansa [Schirmer 1989, McCallum 1995]
- 1,3-Bis-(2-chloroethyl)-1-nitrosourea (time- and dose-dependent irreversible inhibition); Rattus norvegicus [Malaisse 1985]
- 1,3-bis[2-chloroethyl]-2-nitrosourea (0.05 mM, 84% inhibition); Homo sapiens [Rice 2005]
- 1,3-bis[2-chloroethyl]-2-nitrosourea (0.05 mM, 94% inhibition); Mus musculus [Rice 2005]
- 1,4-dihydroxy-9,10-anthraquinone; Homo sapiens [Grellier 2010]
- 1,4-dihydroxy-9,10-anthraquinone (complete inhibition at 0.05 mM); Plasmodium falciparum [Grellier 2010]
- 1,4-Naphthoquinone; Homo sapiens [Grellier 2010]
- 1,4-Naphthoquinone (complete inhibition at 0.05 mM); Plasmodium falciparum [Grellier 2010]
- 1,4-Naphthoquinone (inhibitits activity with GSSG); Homo sapiens, Plasmodium falciparum [Morin 2008]
- 1,8-dihydroxy-9,10-anthraquinone; Homo sapiens [Grellier 2010]
- 1,8-dihydroxy-9,10-anthraquinone (complete inhibition at 0.05 mM); Plasmodium falciparum [Grellier 2010]
- 1,9-dimethyl methylene blue; Neospora caninum [Venancio-Brochi 2021]
- 1-(2-Chloroethyl)-3-(2-hydroxyethyl)-1-nitrosourea; Homo sapiens [Schirmer 1989]
- 1-chloro-2,4-dinitrobenzene (reversible); Homo sapiens [Schirmer 1989]
- 1-Fluoro-2,4-dinitrobenzene (reversible); Saccharomyces cerevisiae [Schirmer 1989]
- 1-methyl-4-(2-methyl-1,3-dioxo-2,3,5a,9a-tetrahydropyrido[3,4-b]quinoxalin-5(1H)-yl)pyridinium (poor inhibitor); Homo sapiens [Sarma 2003]
- 11-(3-methyl-1,4-dioxo-1,4-dihydronaphthalen-2-yl)undecanoic acid; Homo sapiens, Plasmodium falciparum [Grellier 2010]
- 2,3-Butanedione; Homo sapiens [Schirmer 1989]
- 2,3-dimethylquinoxaline-5,8-dione (inhibitits activity with GSSG); Homo sapiens, Plasmodium falciparum [Morin 2008]
- 2,4,6-Trinitrobenzenesulfonate; Moniezia expansa [McCallum 1995]
- 2,4,6-Trinitrobenzenesulfonate (0.02 mM, 92% inhibition); Homo sapiens [Carlberg 1985b]
- 2,4,6-Trinitrobenzenesulfonate (reversible); Bos taurus [Schirmer 1989]
- 2,4-dihydroxybenzylamine (specific inhibitor, complete inhibition at 0.001 mM); Setaria cervi [Yadav 2013]
- 2,5-bis(aziridin-1-yl)-3,6-bis[(2-hydroxyethyl)amino]cyclohexa-2,5-diene-1,4-dione; Plasmodium falciparum [Grellier 2010]
- 2,5-bis(aziridin-1-yl)-3,6-dimethylcyclohexa-2,5-diene-1,4-dione; Plasmodium falciparum [Grellier 2010]
- 2,5-bis(aziridin-1-yl)-3-(hydroxymethyl)-6-methylcyclohexa-2,5-diene-1,4-dione; Homo sapiens, Plasmodium falciparum [Grellier 2010]
- 2,5-bis(aziridin-1-yl)cyclohexa-2,5-diene-1,4-dione; Plasmodium falciparum [Grellier 2010]
- 2,5-bis(ethylamino)-3,6-di(aziridinyl)-1,4-benzoquinone; Homo sapiens [Grellier 2010]
- 2,5-bis(ethylamino)-3,6-di(aziridinyl)-1,4-benzoquinone (complete inhibition at 0.05 mM); Plasmodium falciparum [Grellier 2010]
- 2,6-dimethyl-1,4-benzoquinone; Homo sapiens [Grellier 2010]
- 2,6-dimethyl-1,4-benzoquinone (74% inhibition at 0.05 mM); Plasmodium falciparum [Grellier 2010]
- 2-acetylamino-3-[4-(2-acetylamino-2-carboxy-ethylsulfanylthio carbonylamino)phenylthiocarbamoylsulfanyl]propionic acid (irreversible and selective glutathione reductase inhibitor, almost complete inhibition at 0.1 mM for 1 h, thereafter, the enzyme activity starts to return and reaches 63% of the control at the end of 8 h); Chlorocebus aethiops [Zhao 2009a]
- 2-acetylamino-3-[4-(2-acetylamino-2-carboxyethylsulfanylthiocarbonylamino)phenylthiocarbamoylsulfanyl]propionic acid (irreversible glutathione reductase inhibitor); Homo sapiens [Zhao 2009b]
- 2-Chloroethylisocyanate; Saccharomyces cerevisiae [Schirmer 1989]
- 2-Hydroxy-1,4-naphthoquinone; Homo sapiens [Grellier 2010]
- 2-Hydroxy-1,4-naphthoquinone (complete inhibition at 0.05 mM); Plasmodium falciparum [Grellier 2010]
- 2-hydroxy-3-methyl-1,4-naphthoquinone; Homo sapiens [Grellier 2010]
- 2-hydroxy-3-methyl-1,4-naphthoquinone (complete inhibition at 0.05 mM); Plasmodium falciparum [Grellier 2010]
- 2-methyl-1,4-naphthoquinone; Homo sapiens [Grellier 2010]
- 2-methyl-1,4-naphthoquinone (complete inhibition at 0.05 mM); Plasmodium falciparum [Grellier 2010]
- 2-methyl-5-(1-naphthyl)-5a,9a-dihydropyrido[3,4-b]quinoxaline-1,3(2H,5H)-dione; Homo sapiens, Plasmodium falciparum [Sarma 2003]
- 2-methyl-5-pyridin-4-yl-5a,9a-dihydropyrido[3,4-b]quinoxaline-1,3(2H,5H)-dione; Homo sapiens, Plasmodium falciparum [Sarma 2003]
- 3'-hydroxy-4'-O-methylisoscutellarein 7-O-[6'''-O-acetyl-beta-D-allopyranosyl-(1->2)]-beta-D-glucopyranoside; Bos taurus [Tandogan 2011]
- 3-(2-chloro-10H-phenothiazin-10-yl)-N,N-dimethylpropan-1-aminium; Homo sapiens [Iribarne 2009]
- 3-[5-[8-(3-methyl-1,4-dioxo-1,4-dihydronaphthalen-2-yl)octyl]-1H-tetrazol-1-yl]propanenitrile; Homo sapiens, Plasmodium falciparum [Grellier 2010]
- 4,5-dichloro-N-octylisothiazol-3-one; Homo sapiens [Arning 2008]
- 5,8-Dihydroxy-1,4-naphthoquinone; Homo sapiens [Grellier 2010]
- 5,8-Dihydroxy-1,4-naphthoquinone (58% inhibition at 0.05 mM); Plasmodium falciparum [Grellier 2010]
- 5-(1-anthryl)-2-methyl-5a,9a-dihydropyrido[3,4-b]quinoxaline-1,3(2H,5H)-dione; Homo sapiens [Sarma 2003]
- 5-(1-anthryl)-2-methyl-5a,9a-dihydropyrido[3,4-b]quinoxaline-1,3(2H,5H)-dione (poor inhibitor); Plasmodium falciparum [Sarma 2003]
- 5-(3alpha,12alpha-dihydroxy-5-beta-cholanamido)-1,3,4-thiadiazole-2-sulfonamide; Homo sapiens [Bulbul 2008]
- 5-(3alpha-hydroxy-5-beta-cholanamido)-1,3,4-thiadiazole-2-sulfonamide; Homo sapiens [Bulbul 2008]
- 5-(4-chlorophenyl)-5a,9a-dihydropyrido[3,4-b]quinoxaline-1,3(2H,5H)-dione; Homo sapiens, Plasmodium falciparum [Sarma 2003]
- 5-(4-chlorophenyl)-8-fluoro-2-methyl-5a,9a-dihydropyrido[3,4-b]quinoxaline-1,3(2H,5H)-dione; Homo sapiens, Plasmodium falciparum [Sarma 2003]
- 5-(pentafluorophenyl)-5a,9a-dihydropyrido[3,4-b]quinoxaline-1,3(2H,5H)-dione; Homo sapiens, Plasmodium falciparum [Sarma 2003]
- 5-chloro-N-methylisothiazol-3-one; Homo sapiens [Arning 2008]
- 5-hydroxy-1,4-naphthoquinone; Homo sapiens [Grellier 2010]
- 5-hydroxy-1,4-naphthoquinone (65% inhibition at 0.05 mM); Plasmodium falciparum [Grellier 2010]
- 5-nitro-2-furoic acid; Moniezia expansa [McCallum 1995]
- 5-nitroindole; Moniezia expansa [McCallum 1995]
- 6,7-dimethylquinoline-5,8-dione (inhibitits activity with GSSG); Homo sapiens, Plasmodium falciparum [Morin 2008]
- 6-[2-(3-fluoromethyl)-1,4-naphthoquinolyl]hexanoic acid (IC50: 0.0041 mM, irreversible inhibition); Homo sapiens [Bauer 2006]
- 6-[2-(3-fluoromethyl)-1,4-naphthoquinolyl]hexanoic acid (IC50: 0.0064 mM, at pH 6.9 and 25°C in the presence of 1 mM GSSG, irreversible inhibition); Plasmodium falciparum [Bauer 2006]
- 6-[2-(3-methyl)-1,4-naphthoquinolyl]hexanoic acid (IC50: 0.0032 mM, uncompetitive inhibitor); Homo sapiens [Bauer 2006]
- 6-[2-(3-methyl)-1,4-naphthoquinolyl]hexanoic acid (IC50: 0.0045 mM, at pH 6.9 and 25°C in the presence of 1 mM GSSG, uncompetitive inhibitor); Plasmodium falciparum [Bauer 2006]
- 6-methylquinoline-5,8-dione (inhibitits activity with GSSG); Homo sapiens, Plasmodium falciparum [Morin 2008]
- 7-methylquinoline-5,8-dione (inhibitits activity with GSSG); Homo sapiens, Plasmodium falciparum [Morin 2008]
- 8-azido-5-(4-chlorophenyl)-2-methyl-5a,9a-dihydropyrido[3,4-b]quinoxaline-1,3(2H,5H)-dione; Homo sapiens, Plasmodium falciparum [Sarma 2003]
- 9,10-phenanthrene quinone; Homo sapiens [Grellier 2010]
- 9,10-phenanthrene quinone (complete inhibition at 0.05 mM); Plasmodium falciparum [Grellier 2010]
- [4-(3-methyl-1,4-dioxo-1,2,3,4-tetrahydronaphthalen-2-yl)phenyl]acetic acid (IC50: 0.0014 mM); Homo sapiens [Bauer 2006]
- [4-(3-methyl-1,4-dioxo-1,2,3,4-tetrahydronaphthalen-2-yl)phenyl]acetic acid (IC50: 0.0077 mM, at pH 6.9 and 25°C in the presence of 1 mM GSSG); Plasmodium falciparum [Bauer 2006]
- [4-[3-(fluoromethyl)-1,4-dioxo-1,2,3,4-tetrahydronaphthalen-2-yl]phenyl]acetic acid (IC50: 0.002 mM, at pH 6.9 and 25°C in the presence of 1 mM GSSG); Plasmodium falciparum [Bauer 2006]
- [4-[3-(fluoromethyl)-1,4-dioxo-1,2,3,4-tetrahydronaphthalen-2-yl]phenyl]acetic acid (IC50: 0.0035 mM); Homo sapiens [Bauer 2006]
- [5-(3,5-dichlorophenyl)-1,3-dioxo-3,5,5a,9a-tetrahydropyrido[3,4-b]quinoxalin-2(1H)-yl]acetic acid; Plasmodium falciparum [Sarma 2003]
- [5-(3,5-dichlorophenyl)-1,3-dioxo-3,5,5a,9a-tetrahydropyrido[3,4-b]quinoxalin-2(1H)-yl]acetic acid (binds to the large helices-containing cavity at the dimer interface); Homo sapiens [Sarma 2003]
- [{1-phenyl-2,5-di(2-pyridyl)phosphole}AuCl] (gold-phosphole inhibitor, 1 nM, 50% inhibition, reversible); Homo sapiens [Deponte 2005]
- acetaminophen-glutathione conjugate (the enzyme activity is inhibited to 48.1% after treatment with 2.96 mM acetaminophen-glutathione conjugate, the enzyme activity (from hepatocytes lysate) is decreased to 79%, 67%, and 397%, in 0.37, 1.48 and 3.7 mM concentration of the conjugate, respectively, at pH 7.6 at 25°C); Rattus norvegicus [Rousar 2010]
- acetaminophen-glutathione conjugate (the enzyme activity is inhibited to 52.7% after treatment with 2.96 mM acetaminophen-glutathione conjugate, at pH 7.6 at 25°C); Saccharomyces cerevisiae [Rousar 2010]
- acylfulvene (reversible inhibition, less than 10% residual activity at 1.25 mM, inhibition by 1.0 or 1.25 mM acylfulvene is reduced by 30% in the presence of NDPH); Saccharomyces cerevisiae [Liu 2009]
- ADP; Allochromatium vinosum [Chung 1975]
- AgNO3; Acidithiobacillus thiooxidans, Allochromatium vinosum [Tano 1976, Chung 1975]
- ajoene (i.e. (E,Z)-4,5,9-trithiadodeca-1,6,11-triene-9-oxide, natural compound from garlic, Allium sativum, covalent inhibition, but also substrate; time- and temperature-dependent inhibition, mixed disulfide between cative site Cys58 and the inhibitor, modified enzyme shows a markedly increased oxidative activity); Homo sapiens [Gallwitz 1999]
- Al3+; Oncorhynchus mykiss [Tekman 2008]
- allyl isothiocyanate; Homo sapiens [Hu 2007]
- AMP; Allochromatium vinosum [Chung 1975]
- apigenin (flavonone, non-competitive with both NADPH and GSSG, influence on glutathione recognition); Bos taurus [Iio 1993]
- arsenite; Homo sapiens, Litomosoides carinii, Rattus norvegicus, Saccharomyces cerevisiae, Achromobacter starkeyi [Schirmer 1989, Ruiz-Herrera 1968]
- arsenite (inhibition increased by NADPH); Anabaena sp. [Serrano 1984]
- arsenite (slightly); Chlamydomonas reinhardtii [Serrano 1993]
- ATP; Allochromatium vinosum [Chung 1975]
- auranofin (complete inhibition of both enzyme reductase activities at 10 nM); Taenia crassiceps [Rendon 2004]
- BaCl2; Allochromatium vinosum [Chung 1975]
- BaCl2 (0.25 mM, 62.7% loss of activity); Psychrobacter sp. ANT206 [Wang 2020]
- Baicalin (slightly, flavone glycoside, non-competitive with both NADPH and GSSG, influence on glutathione recognition); Bos taurus [Iio 1993]
- Benzyl isothiocyanate; Homo sapiens [Hu 2007]
- Benzylselenosulfate; Rattus norvegicus [Schirmer 1989]
- bis[1,3,5-triazino[1,2-a]benzimidazole-2-amine,3,4-dihydro-4-(2-imidazole)]copper(II) bromide; Spinacia oleracea [Rodionova 2017]
- bis[1,3,5-triazino[1,2-a]benzimidazole-2-amine,3,4-dihydro-4-(2-thiophene)]copper(II) bromide; Spinacia oleracea [Rodionova 2017]
- Br-; Rhodospirillum rubrum [Boll 1969]
- Ca2+; Achromobacter starkeyi, Allochromatium vinosum, Lithobates sylvaticus [Ruiz-Herrera 1968, Chung 1975, Dawson 2017]
- Ca2+ (inhibition is non-competitive with respect to GSSG and uncompetitive with respect to NADPH); Saccharomyces cerevisiae [Tandogan 2007]
- CaCl2 (0.25 mM, 9.1% loss of activity); Psychrobacter sp. ANT206 [Wang 2020]
- captopril (20 mM, 46.6% decrease of activity); Homo sapiens [Rachdan 2005]
- carmustine; Rattus norvegicus, Homo sapiens [Bishop 2007, Gunaratnam 2008]
- carmustine (i.e. 1,3-bis(2-chloroethyl)-1-nitroso-urea, irreversible inhibitor, complete inhibition at 0.625 mM); Saccharomyces cerevisiae [Liu 2009]
- carmustine (irreversible inhibito of enzyme in reduced state); Homo sapiens [Krauth-Siegel 1989]
- catechin (slightly, catechin, non-competitive with both NADPH and GSSG, influence on glutathione recognition); Bos taurus [Iio 1993]
- Cd2+; Homo sapiens, Scombridae, Cyberlindnera mrakii, Saccharomyces cerevisiae, Populus trichocarpa [Schirmer 1989, Miki 1996, Tandogan 2007, Liu 2020]
- Cd2+ (brain enzyme, strong inhibition); Bos taurus, Homo sapiens, Ovis aries [Dringen 2002]
- Cd2+ (competitive); Oncorhynchus mykiss [Tekman 2008]
- Cd2+ (non-competitive inhibition with respect to both NADPH and GSSG); Bos taurus [Tandogan 2010b]
- Cd2+ (noncompetitive inhibition with respect to both glutathione disulfide and NADPH); Bos taurus [Tandogan 2010c]
- CdCl2 (0.25 mM, 80.9% loss of activity); Psychrobacter sp. ANT206 [Wang 2020]
- cefodizime (competitive inhibition, in vitro); Homo sapiens [Erat 2005b]
- cefodizime (competitive, 21% inhibition in vivo, effect decreases with time); Rattus norvegicus [Erat 2005b]
- cefotaxime (noncompetitive inhibition, in vitro); Homo sapiens [Erat 2005b]
- cefotaxime (noncompetitive, 46% inhibition in vivo, effect decreases with time); Rattus norvegicus [Erat 2005b]
- ceftazidime (competitive inhibition); Homo sapiens [Senturk 2008]
- ceftriaxone (competitive inhibition); Homo sapiens [Senturk 2008]
- cefuroxime (competitive inhibition); Homo sapiens [Senturk 2008]
- chloramphenicol (competitive inhibition); Homo sapiens [Senturk 2008]
- chloro[N(4)-ortho-chlorophenyl-2-acetylpyridinethiosemicarbazonato]gold(III)dichloroaurate(I) (in addition, the complex is highly cytotoxic to MCF-7 and HT29 cells); Rattus norvegicus [Parrilha 2014]
- chromate; Allochromatium vinosum, Bos taurus, Escherichia coli, Homo sapiens, Meriones unguiculatus, Mus musculus, Oryctolagus cuniculus, Penicillium chrysogenum, Plasmodium vinckei, Saccharomyces cerevisiae, Scombridae, Spinacia oleracea, Sus scrofa [Schirmer 1989]
- chromate (probably irreversible); Rattus norvegicus [Schirmer 1989]
- chrysin (slightly, flavonone, non-competitive with both NADPH and GSSG, influence on glutathione recognition); Bos taurus [Iio 1993]
- cisplatin (0.01-0.2 mM); Saccharomyces cerevisiae [Witte 2005]
- citrate; Rhodospirillum rubrum [Boll 1969]
- Cl-; Allochromatium vinosum, Rhodospirillum rubrum [Chung 1975, Boll 1969]
- Co2+; Euglena gracilis [Shigeoka 1987]
- Co2+ (GRase-1 is moderately sensitive to inhibition by Co2+); Phaeodactylum tricornutum [Arias 2010]
- Co2+ (complete inhibition at 1 mM); Chlamydomonas reinhardtii [Takeda 1993]
- Co2+ (most powerful inhibitor, competitive inhibition); Oncorhynchus mykiss [Ekinci 2013]
- Co2+ (slightly); Chlamydomonas reinhardtii, Cyberlindnera mrakii [Serrano 1993, Miki 1996]
- CoCl2 (0.25 mM, 72.7% loss of activity); Psychrobacter sp. ANT206 [Wang 2020]
- Cr3+ (competitive inhibition); Oncorhynchus mykiss [Ekinci 2013]
- Cr6+ (GRd activity is markedly inhibited during the reduction of Cr (VI)); Homo sapiens [Gunaratnam 2008]
- Cr6+ (during the metabolism of Cr VI, glutathione reductase activity is inhibited); Homo sapiens [Lalaouni 2007]
- CrCl2 (0.25 mM, 52.7% loss of activity); Psychrobacter sp. ANT206 [Wang 2020]
- Cu+ (presence of Cu+ inhibits noncompetitively with respect to the substrate GSSG and NADPH and inactivates with the cleavage of a peptide bond of the enzyme. Inactivation/fragmentation is prevented by addition of catalase); Saccharomyces cerevisiae [Murakami 2014]
- Cu2+; Allochromatium vinosum, Saccharomyces cerevisiae, Achromobacter starkeyi, Euglena gracilis, Chlamydomonas reinhardtii, Cyberlindnera mrakii, Populus trichocarpa [Schirmer 1989, Ruiz-Herrera 1968, Shigeoka 1987, Chung 1975, Serrano 1993, Miki 1996, Liu 2020]
- Cu2+ (GRase-1 is very sensitive to inhibition by Cu2+); Phaeodactylum tricornutum [Arias 2010]
- Cu2+ (competitive); Oncorhynchus mykiss [Tekman 2008]
- Cu2+ (complete inhibition at 1 mM); Chlamydomonas reinhardtii [Takeda 1993]
- Cu2+ (in the presence of 1 mM Cu2+, approximately 5% of residual activity is detected); Ipomoea batatas [Chen 2009]
- Cu2+ (no inhibition); Homo sapiens [Williams 1976]
- Cu2+ (presence of Cu2+ inhibits noncompetitively with respect to the substrate GSSG and NADPH and inactivates with the cleavage of a peptide bond of the enzyme. Inactivation/fragmentation is prevented by addition of catalase. Copper binds to sites apart from the substrate sites, causing the peptide cleavage by hydroxyl radical); Saccharomyces cerevisiae [Murakami 2014]
- Cu2+ (root enzyme inhibited, chloroplast enzyme only slightly); Pisum sativum [Bielawski 1986]
- CuCl2 (0.25 mM, 79.7% loss of activity); Psychrobacter sp. ANT206 [Wang 2020]
- dantrolene (non-competitive inhibition); Homo sapiens [Sentuerk 2008]
- diclofenac sodium (competitive inhibition); Homo sapiens [Senturk 2009]
- diethyl [2,5-bis(aziridin-1-yl)-3,6-dioxocyclohexa-1,4-diene-1,4-diyl]biscarbamate; Plasmodium falciparum [Grellier 2010]
- diethyl dicarbonate (chloroplast enzyme, 100% inhibition at 4 mM, 23% inhibition at 1 mM); Triticum aestivum [Lascano 2001]
- diethyldicarbonate; Setaria cervi [Yadav 2013]
- digoxin (noncompetitive); Rattus norvegicus [Adem 2016]
- dinitrosated isomers of N,N'-bis[N(2-chloroethyl)-N-carbonyl]cysteamine; Rattus norvegicus [Schirmer 1989]
- dopamine (competitive); Rattus norvegicus [Adem 2016]
- EDTA (0.25 mM, 71.8% loss of activity); Psychrobacter sp. ANT206 [Wang 2020]
- epicatechin (slightly, catechin, non-competitive with both NADPH and GSSG, influence on glutathione recognition); Bos taurus [Iio 1993]

Enzyme: EC 1.8.1.7: glutathione-disulfide reductase.

References:
[Williams 1976] Williams, C.H. Flavin-containing dehydrogenases (1976), The Enzymes, 3rd Ed. (Boyer, P. D. , ed. ), 13, 89-173.
[Schirmer 1989] Schirmer, R.H.; Krauth-Siegel, R.L.; Schulz, G.E. Glutathione reductase (1989), Coenzymes and cofactors, Glutathione, Chem. Biochem. Med. Aspects Pt. A (Dolphin D, Poulson R, Avromonic O, eds. ) John Wiley & Sons, New York, 3, 553-596.
[Ruiz-Herrera 1968] Ruiz-Herrera, J.; Amezcua-Ortega, R.; Trujillo, A. Purification and properties of a disulfide reductase obtained from Achromobacter starkeyi (1968), J. Biol. Chem., 243, 4083-4088.
[Shigeoka 1987] Shigeoka, S.; Onishi, T.; Nakano, Y.; Kitaoka, S. Characterization and physiological function of glutathione reductase in Euglena gracilis z (1987), Biochem. J., 242, 511-515.
[Bielawski 1986] Bielawski, W.; Joy, K.W. Properties of glutathione reductase from chloroplasts and roots of pea (1986), Phytochemistry, 25, 2261-2265.
[Malaisse 1985] Malaisse, W.J.; Dufrane, S.P.; Mathias, P.C.F.; Carpinelli, A.R.; Malaisse-Lagae, F.; Garcia-Morales, P.; Valverde, I.; Sener, A. The coupling of metabolic to secretory events in pancreatic islets. The possible role of glutathione reductase (1985), Biochim. Biophys. Acta, 844, 256-264.
[Serrano 1984] Serrano, A.; Rivas, J.; Losada, M. Purification and properties of glutathione reductase from the cyanobacterium Anabaena sp. strain 7119 (1984), J. Bacteriol., 158, 317-324.
[Tano 1976] Tano, T.; Ishii, K.; Sugio, T.; Imai, K. A NADPH:glutathione oxidoreductase isolated from Thiobacillus thiooxidans (1976), Agric. Biol. Chem., 40, 1879-1880.
[Chung 1975] Chung, Y.C.; Hurlbert, R.E. Purification and properties of the glutathione reductase of Chromatium vinosum (1975), J. Bacteriol., 123, 203-211.
[Boll 1969] Boll, M. Glutathione reductase from Rhodospirillum rubrum (1969), Arch. Mikrobiol., 66, 374-388.
[McCallum 1995] McCallum, M.J.; Barrett, J. The purification and properties of glutathione reductase from the cestode Moniezia expansa (1995), Int. J. Biochem. Cell Biol., 27, 393-401.
[Serrano 1993] Serrano, A.; Llobell, A. Occurrence of two isoforms of glutathione reductase in the green alga Chlamydomonas reinhardtii (1993), Planta, 190, 199-205.
[Takeda 1993] Takeda, T.; Ishikawa, T.; Shigeoka, S.; Hirayama, O.; Mitsunaga, T. Purification and characterization of glutathione reductase from Chlamydomonas reinhardtii (1993), J. Gen. Microbiol., 139, 2233-2238.
[Iio 1993] Iio, M.; Kawaguchi, H.; Sakota, Y.; Otonari, J.; Nitahara, H. Effects of polyphenols, including flavonoids, on glutathione S-transferase and glutathione reductase (1993), Biosci. Biotechnol. Biochem., 57, 1678-1680.
[Miki 1996] Miki, T.; Tsujimoto, Y.; Miyabe, S.; Sugiyama, K.i.; Izawa, S.; Inoue, Y.; Kimura, A. Oxidative stress response in yeast: purification and characterization of glutathione reductase from Hansenula mrakii (1996), Biosci. Biotechnol. Biochem., 60, 1207-1209.
[Lascano 2001] Lascano, H.R.; Casano, L.M.; Melchiorre, M.N.; Trippi, V.S. Biochemical and molecular characterisation of wheat chloroplastic glutathione reductase (2001), Biol. Plant., 44, 509-516.
[Krauth-Siegel 1989] Krauth-Siegel, R.L.; Jockers-Scheruebl, M.C.; Becker, K.; Schirmer, R.H. NADPH-dependent disulphide reductases (1989), Biochem. Soc. Trans., 17, 315-317.
[Gallwitz 1999] Gallwitz, H.; Bonse, S.; Martinez-Cruz, A.; Schlichting, I.; Schumacher, K.; Krauth-Siegel, R.L. Ajoene is an inhibitor and subversive substrate of human glutathione reductase and Trypanosoma cruzi trypanothione reductase: crystallographic, kinetic, and spectroscopic studies (1999), J. Med. Chem., 42, 364-372.
[Carlberg 1985b] Carlberg, I.C.; Sahlman, L.; Mannervik, B. The effect of 2,4,6-trinitrobenzenesulfonate on mercuric reductase, glutathione reductase and lipoamide dehydrogenase (1985), FEBS Lett., 180, 102-106.
[Bjoerkhem-Bergman 2002] Bjoerkhem-Bergman, L.; Jonsson, K.; Eriksson, L.C.; Olsson, J.M.; Lehmann, S.; Paul, C.; Bjornstedt, M. Drug-resistant human lung cancer cells are more sensitive to selenium cytotoxicity. Effects on thioredoxin reductase and glutathione reductase (2002), Biochem. Pharmacol., 63, 1875-1884.
[Williams 2004] Williams, A.C.; Ford, W.C. Functional significance of the pentose phosphate pathway and glutathione reductase in the antioxidant defenses of human sperm (2004), Biol. Reprod., 71, 1309-1316.
[Savvides 2002] Savvides, S.N.; Scheiwein, M.; Bohme, C.C.; Arteel, G.E.; Karplus, P.A.; Becker, K.; Schirmer, R.H. Crystal structure of the antioxidant enzyme glutathione reductase inactivated by peroxynitrite (2002), J. Biol. Chem., 277, 2779-2784.
[Erat 2005b] Erat, M.; Sakiroglu, H.; Ciftci, M. Effects of some antibiotics on glutathione reductase activities from human erythrocytes in vitro and from rat erythrocytes in vivo (2005), J. Enzyme Inhib. Med. Chem., 20, 69-74.
[Sarma 2003] Sarma, G.N.; Savvides, S.N.; Becker, K.; Schirmer, M.; Schirmer, R.H.; Karplus, P.A. Glutathione reductase of the malarial parasite Plasmodium falciparum: crystal structure and inhibitor development (2003), J. Mol. Biol., 328, 893-907.
[Dringen 2002] Dringen, R.; Gutterer, J.M. Glutathione reductase from bovine brain (2002), Methods Enzymol., 348, 281-288.
[Rendon 2004] Rendon, J.L.; del Arenal, I.P.; Guevara-Flores, A.; Uribe, A.; Plancarte, A.; Mendoza-Hernandez, G. Purification, characterization and kinetic properties of the multifunctional thioredoxin-glutathione reductase from Taenia crassiceps metacestode (cysticerci) (2004), Mol. Biochem. Parasitol., 133, 61-69.
[Nagaoka 2004] Nagaoka, Y.; Iuchi, Y.; Ikeda, Y.; Fujii, J. Glutathione reductase is expressed at high levels in pancreatic islet cells (2004), Redox Rep., 9, 321-324.
[Rice 2005] Rice, K.P.; Penketh, P.G.; Shyam, K.; Sartorelli, A.C. Differential inhibition of cellular glutathione reductase activity by isocyanates generated from the antitumor prodrugs Cloretazine and BCNU (2005), Biochem. Pharmacol., 69, 1463-1472.
[Pivetta 2006] Pivetta, L.A.; Dafre, A.L.; Zeni, G.; Rocha, J.B.; Farina, M. Acetaldehyde does not inhibit glutathione peroxidase and glutathione reductase from mouse liver in vitro (2006), Chem. Biol. Interact., 159, 196-204.
[Rachdan 2005] Rachdan, D.; Lou, M.F.; Harding, J.J. Glutathione reductase from human cataract lenses can be revived by reducing agents and by a molecular chaperone, alpha-crystallin (2005), Curr. Eye Res., 30, 919-925.
[Erat 2007] Erat, M.; Ciftci, M.; Gumustekin, K.; Gul, M. Effects of nicotine and vitamin E on glutathione reductase activity in some rat tissues in vivo and in vitro (2007), Eur. J. Pharmacol., 554, 92-97.
[Witte 2005] Witte, A.B.; Anestal, K.; Jerremalm, E.; Ehrsson, H.; Arner, E.S. Inhibition of thioredoxin reductase but not of glutathione reductase by the major classes of alkylating and platinum-containing anticancer compounds (2005), Free Radic. Biol. Med., 39, 696-703.
[Bauer 2006] Bauer, H.; Fritz-Wolf, K.; Winzer, A.; Kuehner, S.; Little, S.; Yardley, V.; Vezin, H.; Palfey, B.; Schirmer, R.H.; Davioud-Charvet, E. A fluoro analogue of the menadione derivative 6-[2-(3-methyl)-1,4-naphthoquinolyl]hexanoic acid is a suicide substrate of glutathione reductase. Crystal structure of the alkylated human enzyme (2006), J. Am. Chem. Soc., 128, 10784-10794.
[Deponte 2005] Deponte, M.; Urig, S.; Arscott, L.D.; Fritz-Wolf, K.; Reau, R.; Herold-Mende, C.; Koncarevic, S.; Meyer, M.; Davioud-Charvet, E.; Ballou, D.P.; Williams, C.H.; Becker, K. Mechanistic studies on a novel, highly potent gold-phosphole inhibitor of human glutathione reductase (2005), J. Biol. Chem., 280, 20628-20637.
[Willmore 2007] Willmore, W.G.; Storey, K.B. Purification and properties of glutathione reductase from liver of the anoxia-tolerant turtle, Trachemys scripta elegans (2007), Mol. Cell. Biochem., 297, 139-149.
[Hu 2007] Hu, Y.; Urig, S.; Koncarevic, S.; Wu, X.; Fischer, M.; Rahlfs, S.; Mersch-Sundermann, V.; Becker, K. Glutathione- and thioredoxin-related enzymes are modulated by sulfur-containing chemopreventive agents (2007), Biol. Chem., 388, 1069-1081.
[Tekman 2008] Tekman, B.; Ozdemir, H.; Senturk, M.; Ciftci, M. Purification and characterization of glutathione reductase from rainbow trout (Oncorhynchus mykiss) liver and inhibition effects of metal ions on enzyme activity (2008), Comp. Biochem. Physiol. C, 148, 117-121.
[Bishop 2007] Bishop, G.M.; Dringen, R.; Robinson, S.R. Zinc stimulates the production of toxic reactive oxygen species (ROS) and inhibits glutathione reductase in astrocytes (2007), Free Radic. Biol. Med., 42, 1222-1230.
[Tandogan 2007] Tandogan, B.; Ulusu, N.N. The inhibition kinetics of yeast glutathione reductase by some metal ions (2007), J. Enzyme Inhib. Med. Chem., 22, 489-495.
[Bulbul 2008] Bulbul, M.; Erat, M. Investigation of the effects of some sulfonamide derivatives on the activities of glucose-6-phosphate dehydrogenase, 6-phospho gluconate dehydrogenase and glutathione reductase from human erythrocytes (2008), J. Enzyme Inhib. Med. Chem., 23, 418-423.
[Morin 2008] Morin, C.; Besset, T.; Moutet, J.C.; Fayolle, M.; Brueckner, M.; Limosin, D.; Becker, K.; Davioud-Charvet, E. The aza-analogues of 1,4-naphthoquinones are potent substrates and inhibitors of plasmodial thioredoxin and glutathione reductases and of human erythrocyte glutathione reductase (2008), Org. Biomol. Chem., 6, 2731-2742.
[Gunaratnam 2008] Gunaratnam, M.; Grant, M.H. Cr(VI) inhibits DNA, RNA and protein syntheses in hepatocytes: involvement of glutathione reductase, reduced glutathione and DT-diaphorase (2008), Toxicol. In Vitro, 22, 879-886.
[Lalaouni 2007] Lalaouni, A.; Henderson, C.; Kupper, C.; Grant, M.H. The interaction of chromium (VI) with macrophages: depletion of glutathione and inhibition of glutathione reductase (2007), Toxicology, 236, 76-81.
[Arning 2008] Arning, J.; Dringen, R.; Schmidt, M.; Thiessen, A.; Stolte, S.; Matzke, M.; Bottin-Weber, U.; Caesar-Geertz, B.; Jastorff, B.; Ranke, J. Structure-activity relationships for the impact of selected isothiazol-3-one biocides on glutathione metabolism and glutathione reductase of the human liver cell line Hep G2 (2008), Toxicology, 246, 203-212.
[Sentuerk 2008] Sentuerk, M.; Guelcin, I.; Ciftci, M.; Kuefrevioglu, O.I. Dantrolene inhibits human erythrocyte glutathione reductase (2008), Biol. Pharm. Bull., 31, 2036-2039.
[Sentuerk 2009] Sentuerk, M.; Talaz, O.; Ekinci, D.; Cavdar, H.; Kuefrevio?lu, O.I. In vitro inhibition of human erythrocyte glutathione reductase by some new organic nitrates (2009), Bioorg. Med. Chem. Lett., 19, 3661-3663.
[Chen 2009] Chen, C.J.; Huang, C.Y.; Huang, J.K.; Lin, C.Y.; Lin, C.T. Cloning, expression, and purification of a functional glutathione reductase from sweet potato (Ipomoea batatas [L.] Lam): Kinetic studies and characterization (2009), J. Agric. Food Chem., 57, 4403-4408.
[Senturk 2008] Senturk, M.; Kufrevioglu, O.I.; Ciftci, M. Effects of some antibiotics on human erythrocyte glutathione reductase: an in vitro study (2008), J. Enzyme Inhib. Med. Chem., 23, 144-148.
[Senturk 2009] Senturk, M.; Irfan Kufrevioglu, O.; Ciftci, M. Effects of some analgesic anaesthetic drugs on human erythrocyte glutathione reductase: an in vitro study (2009), J. Enzyme Inhib. Med. Chem., 24, 420-424.
[Iribarne 2009] Iribarne, F.; Paulino, M.; Aguilera, S.; Tapia, O. Assaying phenothiazine derivatives as trypanothione reductase and glutathione reductase inhibitors by theoretical docking and Molecular Dynamics studies (2009), J. Mol. Graph. Model., 28, 371-381.
[Rousar 2010] Rousar, T.; Parik, P.; Kucera, O.; Bartos, M.; Cervinkova, Z. Glutathione reductase is inhibited by acetaminophen-glutathione conjugate in vitro (2010), Physiol. Res., 59, 225-232.
[Kertulis-Tartar 2009] Kertulis-Tartar, G.M.; Rathinasabapathi, B.; Ma, L.Q. Characterization of glutathione reductase and catalase in the fronds of two Pteris ferns upon arsenic exposure (2009), Plant Physiol. Biochem., 47, 960-965.
[Marty 2009] Marty, L.; Siala, W.; Schwarzlaender, M.; Fricker, M.D.; Wirtz, M.; Sweetlove, L.J.; Meyer, Y.; Meyer, A.J.; Reichheld, J.P.; Hell, R. The NADPH-dependent thioredoxin system constitutes a functional backup for cytosolic glutathione reductase in Arabidopsis (2009), Proc. Natl. Acad. Sci. USA, 106, 9109-9114.
[Arias 2010] Arias, D.G.; Marquez, V.E.; Beccaria, A.J.; Guerrero, S.A.; Iglesias, A.A. Purification and characterization of a glutathione reductase from Phaeodactylum tricornutum (2010), Protist, 161, 91-101.
[Zhao 2009a] Zhao, Y.; Seefeldt, T.; Chen, W.; Wang, X.; Matthees, D.; Hu, Y.; Guan, X. Effects of glutathione reductase inhibition on cellular thiol redox state and related systems (2009), Arch. Biochem. Biophys., 485, 56-62.
[Grellier 2010] Grellier, P.; Maroziene, A.; Nivinskas, H.; Sarlauskas, J.; Aliverti, A.; Cenas, N. Antiplasmodial activity of quinones: roles of aziridinyl substituents and the inhibition of Plasmodium falciparum glutathione reductase (2010), Arch. Biochem. Biophys., 494, 32-39.
[Zhao 2009b] Zhao, Y.; Seefeldt, T.; Chen, W.; Carlson, L.; Stoebner, A.; Hanson, S.; Foll, R.; Matthees, D.P.; Palakurthi, S.; Guan, X. Increase in thiol oxidative stress via glutathione reductase inhibition as a novel approach to enhance cancer sensitivity to X-ray irradiation (2009), Free Radic. Biol. Med., 47, 176-183.
[Tandogan 2010b] Tandogan, B.; Ulusu, N.N. Inhibition of purified bovine liver glutathione reductase with some metal ions (2010), J. Enzyme Inhib. Med. Chem., 25, 68-73.
[Liu 2009] Liu, X.; Sturla, S.J. Profiling patterns of glutathione reductase inhibition by the natural product illudin S and its acylfulvene analogues (2009), Mol. Biosyst., 5, 1013-1024.
[Tandogan 2011] Tandogan, B.; Guevenc, A.; Calis, I.; Ulusu, N.N. In vitro effects of compounds isolated from Sideritis brevibracteata on bovine kidney cortex glutathione reductase (2011), Acta Biochim. Pol., 58, 471-475.
[Ekinci 2013] Ekinci, D.; Sentuerk, M. Assesment of metal inhibition of antioxidant enzyme glutathione reductase from rainbow trout liver (2013), J. Enzyme Inhib. Med. Chem., 28, 11-15.
[Yadav 2013] Yadav, S.S.; Srikanth, E.; Singh, N.; Rathaur, S. Identification of GR and TrxR systems in Setaria cervi: Purification and characterization of glutathione reductase (2013), Parasitol. Int., 62, 193-198.
[Tandogan 2010c] Tandogan, B.; Ulusu, N.N. Comparative in vitro effects of some metal ions on bovine kidney cortex glutathione reductase (2010), Prep. Biochem. Biotechnol., 40, 405-411.
[Murakami 2014] Murakami, K.; Tsubouchi, R.; Fukayama, M.; Yoshino, M. Copper-dependent inhibition and oxidative inactivation with affinity cleavage of yeast glutathione reductase (2014), Biometals, 27, 551-558 .
[Parrilha 2014] Parrilha, G.L.; Ferraz, K.S.; Lessa, J.A.; de Oliveira, K.N.; Rodrigues, B.L.; Ramos, J.P.; Souza-Fagundes, E.M.; Ott, I.; Beraldo, H. Metal complexes with 2-acetylpyridine-N(4)-orthochlorophenylthiosemicarbazone cytotoxicity and effect on the enzymatic activity of thioredoxin reductase and glutathione reductase (2014), Eur. J. Med. Chem., 84, 537-544 .
[Adem 2016] Adem, S.; Ciftci, M. Purification and Characterization of glucose 6-phosphate dehydrogenase, 6-phosphogluconate dehydrogenase, and glutathione reductase from rat heart and inhibition effects of furosemide, digoxin, and dopamine on the enzymes aActivities (2016), J. Biochem. Mol. Toxicol., 30, 295-301 .
[Dawson 2017] Dawson, N.J.; Storey, K.B. Passive regeneration of glutathione Glutathione reductase regulation from the freeze-tolerant North American wood frog, Rana sylvatica (2017), J. Exp. Biol., 220, 3162-3171 .
[Rodionova 2017] Rodionova, M.V.; Zharmukhamedov, S.K.; Karacan, M.S.; Venedik, K.B.; Shitov, A.V.; Tunc, T.; Mama?, S.; Kreslavski, V.D.; Karacan, N.; Klimov, V.V.; Allakhverdiev, S.I. Evaluation of new Cu(II) complexes as a novel class of inhibitors against plant carbonic anhydrase, glutathione reductase, and photosynthetic activity in photosystem II (2017), Photosynth. Res., 133, 139-153 .
[Venancio-Brochi 2021] Venancio-Brochi, J.C.; Pereira, L.M.; Calil, F.A.; Teixeira, O.; Baroni, L.; Abreu-Filho, P.G.; Braga, G.U.L.; Nonato, M.C.; Yatsuda, A.P. Glutathione reductase A cytoplasmic antioxidant enzyme and a potential target for phenothiazinium dyes in Neospora caninum (2021), Int. J. Biol. Macromol., 187, 964-975 .
[Wang 2020] Wang, Y.; Wang, Q.; Hou, Y. A new cold-adapted and salt-tolerant glutathione reductase from antarctic psychrophilic bacterium Psychrobacter sp. and its resistance to oxidation (2020), Int. J. Mol. Sci., 21, 420 .
[Liu 2020] Liu, H.J.; Wang, X.; Yang, Z.L.; Ren, L.L.; Qian, T.T. Identification and biochemical characterization of the glutathione reductase family from Populus trichocarpa (2020), Plant Sci., 294, 110459 .